Organism: Homo sapiens
Specific function: Antagonist of signaling by TGF-beta (transforming growth factor) type 1 receptor superfamily members; has been shown to inhibit TGF-beta (Transforming growth factor) and activin signaling by associating with their receptors thus preventing SMAD2 access. Functions as an adapter to recruit SMURF2 to the TGF-beta receptor complex. Also acts by recruiting the PPP1R15A-PP1 complex to TGFBR1, which promotes its dephosphorylation. Positively regulates PDPK1 kinase activity by stimulating its dissociation from the 14-3-3 protein YWHAQ which acts as a negative regulator.
Domains: MH1 (PF03165), MH2 (PF03166)

Associated metabolites:
TGF-beta

Pathways:
Hippo signaling pathway (map04390); TGF-beta signaling pathway (map04350)

Gene Ontology:
Biological process: cell differentiation; negative regulation of cell migration; negative regulation of transcription from RNA polymerase II promoter; cellular response to transforming growth factor beta stimulus; ureteric bud development; anatomical structure morphogenesis; artery morphogenesis; positive regulation of transcription from RNA polymerase II promoter; negative regulation of ossification; negative regulation of transforming growth factor beta receptor signaling pathway; transforming growth factor beta receptor signaling pathway; negative regulation of sequence-specific DNA binding transcription factor activity; ventricular septum morphogenesis; protein stabilization; negative regulation of peptidyl-serine phosphorylation; regulation of ventricular cardiac muscle cell membrane depolarization; negative regulation of protein ubiquitination; positive regulation of proteasomal ubiquitin-dependent protein catabolic process; negative regulation of peptidyl-threonine phosphorylation; ventricular cardiac muscle tissue morphogenesis; regulation of cardiac muscle contraction; negative regulation of epithelial to mesenchymal transition; positive regulation of protein ubiquitination; BMP signaling pathway; cellular response to leukemia inhibitory factor; positive regulation of cell-cell adhesion; adherens junction assembly; protein deubiquitination; negative regulation of BMP signaling pathway; SMAD protein signal transduction; negative regulation of T-helper 17 cell differentiation; regulation of transforming growth factor beta receptor signaling pathway; pathway-restricted SMAD protein phosphorylation; negative regulation of pathway-restricted SMAD protein phosphorylation; response to laminar fluid shear stress; regulation of epithelial to mesenchymal transition; cellular protein-containing complex localization; negative regulation of chondrocyte proliferation; negative regulation of T cell cytokine production; negative regulation of T-helper 17 type immune response; negative regulation of transcription by competitive promoter binding; negative regulation of ubiquitin-protein transferase activity; positive regulation of chondrocyte hypertrophy; regulation of activin receptor signaling pathway
Cellular component: cytosol; cytoplasm; plasma membrane; nucleus; nucleoplasm; chromatin; centrosome; fibrillar center; protein-containing complex; heteromeric SMAD protein complex
Molecular function: metal ion binding; collagen binding; DNA binding; beta-catenin binding; ubiquitin protein ligase binding; type I transforming growth factor beta receptor binding; I-SMAD binding; activin binding; transcription regulator inhibitor activity

References:
PMID 14702039, PMID 15489334, PMID 16177791, PMID 9759503, PMID 10647776, PMID 10708948, PMID 10708949, PMID 11483516, PMID 14657019, PMID 16601693, PMID 9215638, PMID 9256479, PMID 9335507, PMID 11163210, PMID 16061177, PMID 16641086, PMID 14718519, PMID 9892009, PMID 11278251, PMID 12023024, PMID 12408818, PMID 17327236, PMID 17934461

Protein: Mothers against decapentaplegic homolog 7 (gene SMAD7, UniProt O15105, HMDBP14499); also called MAD homolog 7, Mothers against DPP homolog 7, Mothers against decapentaplegic homolog 8, SMAD family member 7, MAD homolog 8, Mothers against DPP homolog 8, SMAD 7, Smad7, hSMAD7